MNXR101812: Beta-N-acetylhexosaminidase, lysosomal

Reaction: N-acetyl-D-glucosamine (MNXM1105935) + Keratan sulfate I, degradation product 17 (MNXM8789) = Keratan sulfate I, degradation product 16 (MNXM11983) + H2O (WATER)
Not balanced or not checked.

The same reaction in each source database:
- BiGG NACHEX13ly (Beta-N-acetylhexosaminidase, lysosomal): N-Acetyl-D-glucosamine + Keratan sulfate I, degradation product 17 = H2O H2O + Keratan sulfate I, degradation product 16
